Histamine biosynthesis in Mus musculus (Mouse)

Class: Amine and polyamine biosynthesis

Sub-pathway: histamine from L-histidine
Step 1 of 1: Histidine decarboxylase, gene Hdc, UniProt P23738, EC 4.1.1.22
  L-histidine + H(+) = histamine + CO2 [RHEA:20840]
  Cofactors: pyridoxal 5'-phosphate
